UGA3 (SGD:S000002329)
Organism: Saccharomyces cerevisiae S288C
Type: Gene Ontology causal activity model

Annotated activities:
- UGA3 has DNA-binding transcription activator activity, RNA polymerase II-specific [PMID 21515579]
- UGA3 has RNA polymerase II cis-regulatory region sequence-specific DNA binding [PMID 12235130]
- UGA3 acts in positive regulation of transcription by RNA polymerase II (happens during cellular response to nitrogen compound) [PMID 7899074]
- UGA3 acts in nitrogen utilization [PMID 7899074]
- UGA3 has obsolete RNA polymerase II sequence-specific DNA-binding transcription factor recruiting activity [PMID 21515579]
- UGA3 has zinc ion binding [PMID 30358795]
Other statements:
- UGA3 (located in nucleus) [PMID 19159085]